GRK2 (Homo sapiens): relations recorded in Comparative Toxicogenomics Database
This database curates links between chemicals and genes. Its gene-to-gene pairs are inferred by rule, often only because both genes are linked to the same chemical, so the cited papers may not show a direct effect.

GRK2 changes the state of ADRB2 [PMID 2871555, 7781920, 8120045, 8514797, 8662852, 8672451 and 26 more]; AKT1 [PMID 13678960, 15996891, 16236484, 16303314].
GRK2 has its expression controlled by ADRB2 [PMID 10455254].
GRK2 has its state changed by ADCYAP1 [PMID 7733904, 25191754]; ADIPOQ [PMID 18931039, 25191754]; ADRB1 [PMID 11562432, 12761341, 14502278, 14730417, 15060759, 17200720 and 3 more]; ADRB2 [PMID 10516654, 10952688, 11562432, 12920204, 14730417, 16036225 and 7 more]; ADRB3 [PMID 10952688, 14730417, 25191754]; AVP [PMID 20683494, 25191754]; AVPR2 [PMID 20683494, 25191754, 33638691]; CALCA [PMID 15297469, 17295025, 18463244, 25191754]; CGA [PMID 20378682, 21642635, 23071612, 25191754, 31132478, 33638691]; CGB3 [PMID 20667998, 22461451, 23347875, 25191754]; CGB5 [PMID 20667998, 22461451, 23347875, 25191754]; CGB8 [PMID 20667998, 22461451, 23347875, 25191754]; CNR1 [PMID 10422789, 11730719, 17953657, 25191754, 27429655]; CNR2 [PMID 17558435, 25191754, 27429655]; CRH [PMID 20702571, 25191754]; CRHR1 [PMID 20702571, 25191754]; DRD1 [PMID 25191754]; DRD2 [PMID 17958328, 25191754]; ESR1 [PMID 19766106, 25191754]; ESR2 [PMID 19766106, 25191754]; FSHB [PMID 18535249, 25191754]; FSHR [PMID 25191754]; GCG [PMID 25191754]; GHRH [PMID 22308467, 25191754]; GIP [PMID 25191754].
GRK2 has its state changed by GIPR [PMID 25191754]; GNAL [PMID 15598656, 25191754]; GNAS [PMID 11895442, 15598656, 25191754]; GPBAR1 [PMID 17963371, 25191754]; HCAR2 [PMID 17124637, 20655299, 25191754]; HCAR3 [PMID 19237584, 25191754]; HRH1 [PMID 2419744, 25191754]; HRH2 [PMID 9187264, 9681472, 12065605, 25191754]; HTR1A [PMID 11356925, 20580787, 25191754]; HTR1B [PMID 11134654, 25191754]; HTR7 [PMID 10720076, 14578406, 19509219, 25191754]; IL1B [PMID 8904084, 17709599, 25191754]; IL4 [PMID 12230500, 25191754]; LEP [PMID 11342529, 25191754]; LHB [PMID 6430271, 23071612, 25191754, 33638691]; LHCGR [PMID 25191754]; PDE4B [PMID 25191754]; PEBP1 [PMID 25191754, 26670611]; PTGER2 [PMID 25191754]; PTGER4 [PMID 25191754]; PTHLH [PMID 10600786, 25191754]; SLC6A2 [PMID 17234900, 25191754]; SLC6A3 [PMID 15764732, 17234900, 25191754]; SLC6A4 [PMID 17234900, 25191754]; SST [PMID 22056254, 25191754].
GRK2 has its state changed by SSTR2 [PMID 22056254, 25191754]; TAAR1 [PMID 25191754]; TSHB [PMID 21072367, 21123444, 25191754]; TSHR [PMID 21123444, 25191754]; VIP [PMID 7733904, 25191754]; VIPR2 [PMID 7733904, 25191754]; WNT5A [PMID 20685861, 25191754].
GRK2 is affected by (R)-adrenaline [PMID 14722251]; 2-palmitoylglycerol [PMID 37199045]; 3',5'-cyclic AMP [PMID 25191754]; Aflatoxin B2 alpha [PMID 30157460]; FR900359 [PMID 37730182]; ICI 118551 [PMID 10455254]; aflatoxin B1 [PMID 30157460]; all-trans-retinoic acid [PMID 33167477]; benzo[a]pyrene [PMID 30157460]; bisphenol A [PMID 31601247]; caffeine [PMID 35688186]; carvedilol [PMID 10455254]; diuron [PMID 35967413]; doxorubicin [PMID 29803840]; isoprenaline [PMID 9788834]; ozone [PMID 35430440]; pesticide [PMID 28396702]; propranolol [PMID 9788834, 10455254]; protein kinase inhibitor [PMID 28003376]; sodium arsenite [PMID 25879800].
GRK2 is in a complex with GLP1R.